CEP57: pathway-derived functional interactions
Reactome functional interaction network. Organism: Homo sapiens.

CEP57 acts on [catalysis] RAB8A.
CEP57 is acted on by [activation] SEPTIN2.
CEP57 is acted on by [catalysis, same complex, shared input] PLK1.
CEP57 is functionally linked, without direction, to [same complex, shared input] AHI1, AJUBA, B9D1, B9D2, BORA, C2CD3, CC2D2A, CEP164, CEP83, CEP89, FBF1, HMMR, MARK4, MKS1, MZT1, MZT2A, MZT2B, NEDD1, NME7, NPHP1, NPHP4, NUMA1, RAB11A, RAB3IP, RPGRIP1L, SCLT1, TCTN1, TCTN2, TCTN3, TMEM216, TMEM67, TPX2, TTBK2, TUBG1, TUBG2, TUBGCP2, TUBGCP3, TUBGCP4, TUBGCP5, TUBGCP6.
CEP57 is functionally linked, without direction, to [same complex] ACTR1A, AKAP9, ALMS1, AURKA, CCP110, CDK1, CDK5RAP2, CEP131, CEP135, CEP152, CEP162, CEP192, CEP250, CEP290, CEP41, CEP43, CEP63, CEP70, CEP72, CEP76, CEP78, CEP97, CETN2, CKAP5, CLASP1, CNTRL, CPAP, CSNK1D, CSNK1E, DCTN1, DCTN2, DCTN3, DYNC1H1, DYNC1I2, DYNLL1, HAUS1, HAUS2, HAUS3, HAUS4, HAUS5, HAUS6, HAUS7, HAUS8, HSP90AA1, IQCB1, KIF24, MAPRE1, NDE1, NEK2, NINL, ODF2, OFD1, PAFAH1B1, PCM1, PCNT, PLK4, PPP2R1A, PRKACA, PRKAR2B, SDCCAG8, SFI1, SSNA1, TUBA1A, TUBA4A, TUBB, TUBB4A, TUBB4B, YWHAE, YWHAG.